Pathway figure: Novel sterol metabolic network of Trypanosoma brucei procyclic and bloodstream forms
Paper: Novel sterol metabolic network of Trypanosoma brucei procyclic and bloodstream forms. Craigen R. Nes, et al. Biochem J. ;443(1):267-277. PMC3491665, F8

Caption: The scheme illustrates probable entrance points of the 13C-labelled carbon sources used in the present study into the mainframe biosynthesis pathways. The sterol biosynthesis pathway is defined by enzymes that catalyse the sterol structure, and the relevant enzymatic steps are shown associated with the endoplasmic reticulum. The ten enzymatic steps involved in conversion of lanosterol into ergosterol are shown by the solid arrows. Several reaction steps are repeated by four of these enzymes, sterol C4-methyl oxidase [1→2], sterol C4-decarboxylase [2→3], sterol C3-reductase [3→4] and 24-SMT [7→8,9,10], using different substrates. G3P, glucose 3-phosphate; DHAP, dihydroxy acetonephosphate; PEP, phosphoenolpyruvate; Sq, squalene; SO, squalene oxide.
